Pathway figure: Network Pharmacological Analysis of the Red Sea Sponge Hyrtios erectus Extract to Reveal Anticancer Efficacy of Corresponding Loaded Niosomes
Paper: Network Pharmacological Analysis of the Red Sea Sponge Hyrtios erectus Extract to Reveal Anticancer Efficacy of Corresponding Loaded Niosomes. Heba A. Abou-Taleb, et al. Mar Drugs. 2022 Oct;20(10):628. PMC9604794, F15
Text mining of the figure suggests these Homo sapiens genes: HLA-DRB1, TUB, DAP, MOS, BAS

Caption: KEGG illustrating diagram of biological pathways showing the pathway in cancer as the top pathway and evolved direct and indirect genes (AR, BCL-2, CDK4, COX-2, CDK 4/6, ERK, F2, HIF-α, HZFRAR-α, HMRAR-α, JNK, JAC, MEK, MMPs, ROCK, P13K, RARβ, PKC, PPFP, PPARy).
